MNXR155681: Glucuronidated bile acid excretion (DCA-24g)

Reaction: Deoxycholic acid-24glucuronide, CDA-24G [side 1] + H(+) [side 2] + ADP [side 2] + phosphate [side 2] = Deoxycholic acid-24glucuronide, CDA-24G [side 2] + ATP [side 2] + H2O [side 2]
Mass and charge balanced. Transport between compartments.
Compounds:
- Deoxycholic acid-24glucuronide, CDA-24G (MNXM1092800; biggM:dca24g)
- H(+) (MNXM1; mnx:PROTON), H, charge 1, SMILES [H+]
- ADP (MNXM40333; chebi:456216), C10H12N5O10P2, charge -3, SMILES NC1=NC=NC2=C1N=CN2[C@@H]1O[C@H](COP(=O)([O-])OP(=O)([O-])[O-])[C@@H](O)[C@H]1O
- phosphate (MNXM9; chebi:43474), HO4P, charge -2, SMILES [H]OP(=O)([O-])[O-]
- ATP (MNXM3; chebi:30616), C10H12N5O13P3, charge -4, SMILES NC1=NC=NC2=C1N=CN2[C@@H]1O[C@H](COP(=O)([O-])OP(=O)([O-])OP(=O)([O-])[O-])[C@@H](O)[C@H]1O
- H2O (WATER; mnx:WATER), H2O, charge 0, SMILES [H]O[H]

The same reaction in each source database:
- BiGG DCA24Gte (Glucuronidated bile acid excretion (DCA-24g)): ADP C10H12N5O10P2 [cytosol] + H+ [cytosol] + Phosphate [cytosol] + Deoxycholic acid-24glucuronide, CDA-24G [extracellular] = ATP C10H12N5O13P3 [cytosol] + H2O H2O [cytosol] + Deoxycholic acid-24glucuronide, CDA-24G [cytosol]
